Dystrophin-sarcoglycan-syntrophin complex, skeletal muscle
Organism: Mus musculus
Source: CORUM 5.0

Subunits:
1. Dmd
2. Sgca
3. Sgcb
4. Sgcd
5. Sgcg
6. Snta1